Organism: Homo sapiens
Source: UniProt tissue, tissue

Members (4):
1. BLCAP, LYPD3, MBOAT7, RAB28

Category: Urothelium